Unconventional roles of kinesins in cell signaling
Unconventional functions of microtubule motors. Virgil Muresan, et al. Arch Biochem Biophys. ;520(1):17-29. PMC3307959, F5

Unconventional roles of kinesins in cell signaling. (A, B) Kinesins interfere with the normal interaction between nuclear (A) or cytoplasmic (B) signaling molecules. (A) The kinesin-4, KIF4, binds to the nuclear protein, poly (ADP-ribose) polymerase-1 (PARP-1), a DNA-repairing enzyme and transcriptional modulator, and prevents its interaction with chromatin remodeling proteins []. Phosphorylation of PARP-1 by calcium-calmodulin kinase II (CaMKII) leads to the release of KIF4, thus allowing its interaction with, and inactivation of, the chromatin remodeling proteins. (B) The atypical kinesin-11, KIF26A, blocks glial cell-derived neurotrophic factor (GDNF)-RET signaling by interfering with the interaction between the downstream adaptor proteins, SHC and GRB2, thus preventing propagation of the signal, and subsequent activation of the phosphatidylinositol-3 kinase (PI3K) and mitogen activated protein kinase (MAPK) signaling pathways []. The receptor tyrosine kinase, RET, is shown in the active, phosphorylated form (pRET). GFRα1 is a glycosyl-phosphatidylinositol-anchored coreceptor. (C) Costal2 (Cos2), a Drosophila kinesin-like protein with disrupted ATPase activity participates in Hedgehog (Hh) signaling. Cos2 acts as scaffolding protein for recruiting a complex of three kinases – protein kinase A (PKA), casein kinase I (CKI), and glycogen synthase kinase 3 (GSK3) – to their substrate, the transcription factor, Cubitus interruptus (Ci). In the absence of Hh signal, the transmembrane protein, Smoothened (Smo) is “repressed”, and the three kinases phosphorylate Ci, priming it for proteolysis. The generated Ci fragment, Ci75, then translocates to the nucleus and acts as repressor of target genes. Activation of the Hh pathway “de-represses” Smo, leading to the release of the kinase complex, followed by phosphorylation of Cos2 through activation of the Ser/Thr kinase, Fused (Fu). As a consequence, the full-length, transcriptionally active Ci155 is released from Cos2, escaping proteolysis, and translocates to the nucleus to trigger expression of target genes. (D) Kinesin-1 binds – through one of its KLCs - to the amyloid-β precursor protein (APP), via the adaptor protein, Fe65, and recruits, via its second KLC, an active c-Jun N-terminal kinase (JNK) complex, assembled on the JNK interacting protein-3 (JIP-3). This leads to phosphorylation of Thr668 of the ER-localized APP, followed by its amyloidogenic cleavage. The phosphorylation of APP could be triggered by the accumulation of kinesin-1 in the cell body of neurons with disrupted axonal transport. Details on the signaling pathways included in this figure are given elsewhere [, , , ].

Possible Drosophila melanogaster genes, matched automatically to the figure's text: Shc, Sos, CaMKII, smo, Klc, app
Possible Homo sapiens genes, matched automatically to the figure's text: GDNF, KIF4A, GFRA1, KIF26A, GRB2, SMO, CIT, APP
Possible Mus musculus genes, matched automatically to the figure's text: Gdnf, Gfra1, Kif26a, Grb2, Apk, Smo, pf, Cit, App
